Curated chemical-gene interactions, Comparative Toxicogenomics Database
Organism: Rattus norvegicus

The compound results in increased expression of protein:
- Bcl2, Bdnf (PMID 18719996)
- Ins1 (PMID 38050455)
- Nos2 (PMID 14511393)

The compound results in decreased expression of protein:
- Lhb, Mki67, Pparg (PMID 38050455)

The compound results in increased expression of mRNA:
- Bcl2, Bdnf (PMID 18719996)

The compound results in increased activity of protein:
- Kyat1 (PMID 16765940)

Interactions in context:
- CYP1A1 protein results in increased glutathionylation of the compound (PMID 19961160)
- Cimetidine inhibits the reaction [CYP2C11 protein results in increased glutathionylation of the compound] (PMID 19961160)
- CYP2C11 protein results in increased activity of the compound (PMID 19961160)
- CYP2C11 protein results in increased glutathionylation of the compound (PMID 19961160)
- CYP2C6 protein results in increased glutathionylation of the compound (PMID 19961160)
- CYP2D2 protein results in increased glutathionylation of the compound (PMID 19961160)
- CYP3A23-3A1 protein results in increased glutathionylation of the compound (PMID 19961160)
- Curcumin inhibits the reaction [the compound results in increased expression of INS1 protein] (PMID 38050455)
- Curcumin inhibits the reaction [the compound results in decreased expression of MKI67 protein] (PMID 38050455)
- Curcumin inhibits the reaction [the compound results in decreased expression of PPARG protein] (PMID 38050455)

Effects on cell and tissue processes:
- [the compound co-treated with Tetrodotoxin] results in decreased action potential initiation, in Cerebral Cortex, Neurons, Cells, Cultured (PMID 36375636)
- the compound results in decreased action potential initiation, in Cerebral Cortex, Neurons, Cells, Cultured (PMID 36375636)
- Curcumin inhibits the reaction [[the compound affects cholesterol metabolic process] which results in increased abundance of Cholesterol], in Serum (PMID 38050455)
- the compound affects cholesterol metabolic process, in Serum (PMID 38050455)
- [the compound affects cholesterol metabolic process] which results in increased abundance of Cholesterol, in Serum (PMID 38050455)
- Curcumin inhibits the reaction [[the compound results in increased detection of oxidative stress] which results in decreased abundance of Glutathione], in Uterus (PMID 38050455)
- Curcumin inhibits the reaction [[the compound results in increased detection of oxidative stress] which results in decreased abundance of Glutathione], in Ovary (PMID 38050455)
- Curcumin inhibits the reaction [[the compound results in increased detection of oxidative stress] which results in increased abundance of Malondialdehyde], in Ovary (PMID 38050455)
- Curcumin inhibits the reaction [[the compound results in increased detection of oxidative stress] which results in increased abundance of Malondialdehyde], in Uterus (PMID 38050455)
- the compound results in increased detection of oxidative stress, in Ovary (PMID 38050455)
- the compound results in increased detection of oxidative stress, in Uterus (PMID 38050455)
- [the compound results in increased detection of oxidative stress] which results in decreased abundance of Glutathione, in Uterus (PMID 38050455)
- [the compound results in increased detection of oxidative stress] which results in decreased abundance of Glutathione, in Ovary (PMID 38050455)
- [the compound results in increased detection of oxidative stress] which results in increased abundance of Malondialdehyde, in Ovary (PMID 38050455)
- [the compound results in increased detection of oxidative stress] which results in increased abundance of Malondialdehyde, in Uterus (PMID 38050455)
- Curcumin inhibits the reaction [[the compound affects estrogen metabolic process] which results in decreased abundance of Estrogens], in Serum (PMID 38050455)
- the compound affects estrogen metabolic process, in Serum (PMID 38050455)
- [the compound affects estrogen metabolic process] which results in decreased abundance of Estrogens, in Serum (PMID 38050455)
- Halothane affects the reaction [the compound affects excitatory postsynaptic potential], in Dentate Gyrus (PMID 10439774)
- the compound affects excitatory postsynaptic potential, in Dentate Gyrus (PMID 10439774)
- the compound affects monoatomic ion transport, in Hippocampus (PMID 10439774)
- Curcumin inhibits the reaction [[the compound affects progesterone metabolic process] which results in increased abundance of Progesterone], in Serum (PMID 38050455)
- the compound affects progesterone metabolic process, in Serum (PMID 38050455)
- [the compound affects progesterone metabolic process] which results in increased abundance of Progesterone, in Serum (PMID 38050455)
- Curcumin inhibits the reaction [[the compound affects testosterone biosynthetic process] which results in increased abundance of Testosterone], in Serum (PMID 38050455)
- the compound affects testosterone biosynthetic process, in Serum (PMID 38050455)
- [the compound affects testosterone biosynthetic process] which results in increased abundance of Testosterone, in Serum (PMID 38050455)
- Curcumin inhibits the reaction [[the compound affects triglyceride metabolic process] which results in increased abundance of Triglycerides], in Serum (PMID 38050455)
- the compound affects triglyceride metabolic process, in Serum (PMID 38050455)
- [the compound affects triglyceride metabolic process] which results in increased abundance of Triglycerides, in Serum (PMID 38050455)

Compound: Lamotrigine (MeSH D000077213)
